Erythromycin Estolate
Homo sapiens, Comparative Toxicogenomics Database, MeSH D004918

Erythromycin Estolate results in decreased activity of protein:
- ABCB11 (PMID 20829430)
